Dibenzothiophene
KEGG compound C20125

## Properties
* Formula: C12H8S
* Exact mass: 184.0347
* Mol weight: 184.26

## Reactions
* Dibenzothiophene + Reduced FMN + Oxygen <=> Dibenzothiophene-5-oxide + FMN + H2O (R11161, EC 1.14.14.21)
* Dibenzothiophene + 2 Reduced FMN + 2 Oxygen <=> Dibenzothiophene-5,5-dioxide + 2 FMN + 2 H2O (R11163, EC 1.14.14.21)

## Comment
* Same as: D03777

## Cross-references
* CAS: 132-65-0
* PubChem: 135626585
* PDB-CCD: 83R[PDBj]
